MNXR169916: reaction in the MetaNetX namespace

Reaction: GMP (MNXM1101285) + 2 H(+) (MNXM1) + H2O (WATER) = alpha-D-ribofuranose 5-phosphate (MNXM1363910) + guanine (MNXM733114)
Mass and charge balanced.

The same reaction in each source database:
- Rhea 52708: GMP + H2O = guanine + D-ribose 5-phosphate
